Enzyme: guanidinoacetate kinase
EC 2.7.3.1
Class: Transferases > Transferring phosphorus-containing groups > Phosphotransferases with a nitrogenous group as acceptor
Systematic name: ATP:guanidinoacetate N-phosphotransferase
Also called: glycocyamine kinase

Reaction:
  ATP + guanidinoacetate = ADP + phosphoguanidinoacetate

Reactions in KEGG:
  ATP + Guanidinoacetate <=> ADP + Phosphoguanidinoacetate (R02575)

Substrates:
  ATP; guanidinoacetate

Products:
  ADP; phosphoguanidinoacetate

Pathways:
  Arginine and proline metabolism (map00330)
  Metabolic pathways (map01100)

History:
  EC 2.7.3.1 created 1961

References:
  HOBSON GE and REES KR. The annelid phosphokinases. Biochem J 65:305-7 (1957) PMID:13403909
  Pradel LA et al. [Properties and amino acid composition of purified ATP: guanidinoacetate phosphotransferase] Biochim Biophys Acta 154:305-14 (1968) PMID:5637051
  Pradel L-A et al. Sur l'acide adenosine-triphosphorique:guanidoacetate phosphotransferase. Biochim Biophys Acta 81:86-95 (1964)
  NGUYEN VAN THOAI. [Taurocyamine and glycocyamine phosphokinases]. Bull Soc Chim Biol (Paris) 39:197-208 (1957) PMID:13426712
